Circular RNA hsa_circ_0005046 and hsa_circ_0001791 May Become Diagnostic Biomarkers for Breast Cancer Early Detection
Circular RNA hsa_circ_0005046 and hsa_circ_0001791 May Become Diagnostic Biomarkers for Breast Cancer Early Detection. Melika Ameli-Mojarad, et al. J Oncol. 2021;2021:2303946. PMC8233096, F4

A schematic photo based on bioinformatics data prediction about the effect of upregulated circRNAs on their targeted miRNAs. hsa_circ_0005046 can target miR-215 and hsa_circ_0001791 can target miR-383, to promote proliferation and invasion in different cancers through the PI3K/AKT pathway.
